MNXR205801: reaction in the MetaNetX namespace

Reaction: hesperetin 7-sulfate (MNXM1130018) [side 1] = hesperetin 7-sulfate (MNXM1130018) [side 2]
Mass and charge balanced. Transport between compartments.
Compounds:
- hesperetin 7-sulfate (MNXM1130018; chebi:189730), C16H14O9S, charge 0, SMILES COC1=C(O)C=C([C@@H]2CC(=O)C3=C(C=C(OS(=O)(=O)O)C=C3O)O2)C=C1

The same reaction in each source database:
- VMH HST_7_Ste: Hesperetin 7-O-Sulfate [cytosol] => Hesperetin 7-O-Sulfate [extracellular]
- VMH HST_7_Stepp: Hesperetin 7-O-Sulfate [cytosol] => Hesperetin 7-O-Sulfate [periplasm]
- VMH HST_7_Stex: Hesperetin 7-O-Sulfate [extracellular] => Hesperetin 7-O-Sulfate [periplasm]
